Rft1, RFT1 homolog (S. cerevisiae) (Rattus norvegicus)

Lipid-related gene in the LIPID MAPS Proteome Database (LMP013053). Gene ID 290552. UniProt D4A6W4.

Synonyms: RGD1562654;
Alternate names: protein RFT1 homolog;
Map Location: 16p16
Reactome pathways: Asparagine N-linked glycosylation; Biosynthesis of the N-glycan precursor (dolichol lipid-linked oligosaccharide, LLO) and transfer to a nascent protein; Metabolism of proteins; Post-translational protein modification
GO function: lipid transporter activity (IEA)
GO component: integral component of membrane (IEA)
Domains: RFT1